TAAR6 (trace amine associated receptor 6)
Signalling relations curated in SPIKE. Organism: Homo sapiens.

- Member of: Rhodopsin-alpha (family)